Reaction: H+ + NADPH + O2 + 4-Hydroxyphenylacetate <-> H2O + NADP+ + Homogentisate (SABIO-RK)